Organism: Staphylococcus aureus (strain MSSA476)

Sub-pathway: XMP from xanthine
Step 1 of 1: Xanthine phosphoribosyltransferase, gene xpt (SAS0364), UniProt Q6GC84, EC 2.4.2.22
  XMP + diphosphate = xanthine + 5-phospho-alpha-D-ribose 1-diphosphate [RHEA:10800]
  Location: Cytoplasm
  Evidence for the pathway: by sequence model

Pathway: XMP biosynthesis via salvage pathway (purine metabolism) in Staphylococcus aureus (strain MSSA476).
